Galactose-1-phosphate uridylyltransferase (gene GALT, UniProt Q0V7N7, BMDBP00957)

Organism: Bos taurus
Type: enzyme
General function: Energy production and conversion

Reactions
Uridine diphosphategalactose + Glucose 1-phosphate <=> Uridine diphosphate glucose + Galactose 1-phosphate
Uridine diphosphate glucose + Galactose 1-phosphate <=> Uridine diphosphategalactose + Glucose 1-phosphate
Uridine diphosphategalactose + Glucose 1-phosphate => Galactose 1-phosphate + Uridine diphosphate glucose

Pathways
Carbohydrate metabolism; Galactose Metabolism (SMP0087225)

Associated metabolites
Uridine diphosphate glucose; Uridine diphosphategalactose; Galactose 1-phosphate; Glucose 1-phosphate; UDP-L-rhamnose